Helicobacter pylori Deregulates T and B Cell Signaling to Trigger Immune Evasion
Helicobacter pylori Deregulates T and B Cell Signaling to Trigger Immune Evasion. Victor E. Reyes, et al. Curr Top Microbiol Immunol. ;421:229-265. PMC7050993, Fig. 5

H. pylori CagA and peptidoglycan translocated by the type IV secretion system into GECs promote a suppressive environment. H. pylori CagA and peptidoglycan injected into GECs lead to a reduction of B7-H2 expression by activating the p70 S6 kinase pathway. H. pylori CagA also promotes PD-L1 (B7-H1) expression by GECs. Both of these responses combined promote a suppressive environment because the ICOS-L–ICOS interaction is critical for Th17 cell development, maintenance, and function and in the absence of the interaction Th17, cells fail to develop. PD-L1 provides inhibitory signals for effector Th cells and promotes differentiation of Treg cells ()

Automatic matches of the figure's words to Homo sapiens gene names (unchecked): NOD1, MTOR, CCL20, CD4, FOXP3
